Class: enzyme

Members:
- phosphoribosyl pyrophosphate amidotransferase: PPAT (phosphoribosyl pyrophosphate amidotransferase)

Target family: C44: Phosphoribosyl pyrophosphate amidotransferase